Receptor: NPY4R2
Organism: Homo sapiens
Protein name: Neuropeptide Y receptor type 4-2

Ligands in cell-cell communication lists:
NPY (Pro-neuropeptide Y): listed by NicheNet v2, OmniPath ligrecextra; stimulation
PPY (Pancreatic polypeptide prohormone): listed by NicheNet v2
PYY (Peptide YY): listed by NicheNet v2